ArgR regulon
Clostridium beijerincki NCIMB 8052, RegPrecise 3

Biological process: Arginine biosynthesis
Effector: Arginine
Regulator family: ArgR
Regulator locus tag: Cbei_1709
Regulog: ArgR - Clostridia-1
Regulator type: Transcription factor
Regulation mode: repressor
Size: 3 genes in 2 operons
Method: comparative genomics reconstruction; positions are relative to the first gene's start codon

Regulated operons:
Operon artP
  Sites: TTTTATAATTTTAAAA at -240 (score 4.7); ATGAATAATAATTAAA at -104 (score 4.9); TTGAGTAAATATAAAA at -70 (score 4.6); GTGTATAATTATGCTA at -50 (score 4.6)
  artP (Cbei_4781): Arginine ABC transporter, substrate-binding protein
Operon argG-argH
  Sites: ATGAATATTTTTTCAT at -165 (score 4.7); CTGTATAATTATAAAC at -122 (score 4.8); ATGTATGTTTATGCAT at -46 (score 4.8)
  argG (Cbei_4515): Argininosuccinate synthase (EC 6.3.4.5)
  argH (Cbei_4516): Argininosuccinate lyase (EC 4.3.2.1)
